D-myo-Inositol 1,2-cyclic phosphate (cpd02639) in ModelSEED biochemistry

formula C6H10O8P, charge -1, mass 241.0; SMILES O=P1([O-])O[C@@H]2[C@H](O)[C@@H](O)[C@H](O)[C@@H](O)[C@@H]2O1; InChIKey SXHMVNXROAUURW-FTYOSCRSSA-M

Synonyms: 1D-myo-Inositol 1,2-cyclic phosphate; 1D-myo-inositol 1,2-cyclic phosphate; 1D-myo-inositol 1,2-phosphate

KEGG C04299; MetaCyc CPD-1121; ChEBI 58484

Formed in:
- 1-Phosphatidyl-myo-inositol <=> D-myo-Inositol 1,2-cyclic phosphate + 1,2-Diacyl-sn-glycerol (rxn06368, EC 4.6.1.13)
- L-1-phosphatidyl-inositols <=> D-myo-Inositol 1,2-cyclic phosphate + 1,2-Diacyl-sn-glycerol (rxn17859, EC 4.6.1.13)
- Phosphatidylinositol <=> D-myo-Inositol 1,2-cyclic phosphate + 1,2-Diacyl-sn-glycerol (rxn39394)
- L-1-phosphatidyl-inositols <=> D-myo-Inositol 1,2-cyclic phosphate + a 1,2-diacyl-sn-glycerol (rxn49116)
Consumed in:
- H2O + D-myo-Inositol 1,2-cyclic phosphate => H+ + Inositol 1-phosphate (rxn02390, EC 3.1.4.43)